Possible Homo sapiens genes, matched automatically to the figure's text: PARP1, APTX, TDP1, PNKP, PCNA, LIG3, FEN1, XRCC1, LIG1

Caption: It is not clear whether BER and TOP1-mediated SSBs actually require a sensing step; however, direct breaks are detected by polyADP ribose polymerase 1 (PARP1). Various activities collaborate to generate 3′ OH and 5′P ends that are compatible for ligation. For instance, 3′ phosphoglycolate, and 3′ phosphate and 5′ OH intermediates generated from ROS-mediated sugar disintegration, and products of abortive TOP1 reactions are variously processed by APE1 PNKP, and TDP1, respectively. Occasionally, failure of ligation can result in the formation of a 5′AMP-associated SSB, which is processed by APTX. Like in BER, any gap-filling synthesis is mediated by polβ and nicks are sealed by either XRCC1/LIG3 or FEN1/LIG1.
Paper: DNA damage and its links to neurodegeneration. Ram Madabhushi, et al. Neuron. ;83(2):266-282. PMC5564444, F1
Pathway figure: DNA damage and its links to neurodegeneration
